ZNF177: pathway-derived functional interactions
Reactome functional interaction network. Organism: Homo sapiens.

- ZNF177 is acted on by [expression control] ZNF274.